EC 1.6.3.1: NAD(P)H oxidase (H2O2-forming) (BRENDA) (part 13 of 14)

Protein in Solanum tuberosum: studied in [Kobayashi 2007, Asai 2013]; isoforms Strboh A-D, and Strboh F [Kumar 2007]
Natural substrates and products in Solanum tuberosum: calcium-dependent kinase CDPK5 induces phosphorylation of the catalytic subunit at resiude S82 and thereby regulates the oxidative burst [Kobayashi 2007]; the initial burst of superoxide in response to wounding is mediated by isoform Strboh A [Kumar 2007]
Activators (+) in Solanum tuberosum: StCDPK4 and StCDPK5 phosphorylate and activate the plasma membrane NADPH oxidase [Asai 2013]
Inhibitors (-) in Solanum tuberosum: diphenylene iodinium chloride (inhibits NAD(P)H oxidase, effectively inhibits wound healing in potato tuber, and increases susceptibility to microbial infection and decay in 1-month-old tubers) [Kumar 2007]
Localisation in Solanum tuberosum: plasma membrane [Asai 2013]
Source tissue in Solanum tuberosum: tuber (NAD(P)H oxidase activity from 1-month-old tubers increases to a maximum 18-24 after wounding and then decreases to barely detecable levels by 72 h. Wound-induced responses are lost over a 25- to 30-month storage period. The initial burst of superoxide in response to wounding is mediated by isoform Strboh A) [Kumar 2007]
Post-translational modification in Solanum tuberosum: phosphoprotein (residues S82 and S97 in the N-terminus of isoform RBOHB are potential phosphorylation sites. S82 is phosphorylated by pathogen signals, and protein kinases CDPK4 or CDPK5 phosphorylate S82 and S97 in a calcium-dependent manner) [Kobayashi 2007]; phosphoprotein (StCDPK4 and StCDPK5 phosphorylate the plasma membrane NADPH oxidase at S82 and S97 leading to its activation, a variable domain of StCDPK5 confers plasma membrane localization and its ability to phosphorylate its substrate, NADPH oxidase) [Asai 2013]
Variants in Solanum tuberosum: heterologous expression of protein kinase CDPK5 and the catalytic subunit RBOHB in Nicotiana benthamiana results in phosphorylated S82 of RBOHB [Kobayashi 2007]; S82A/S97A (loss of catalytic activity, with concomitant loss of the potential phosphorylation sites) [Kobayashi 2007]; S82A/S97A (site-directed mutagenesis, the mutant enzyme is not phosphorylated by StCDPK4 and StCDPK5) [Asai 2013]
Cloning in Solanum tuberosum: StRBOHB, expression in Nicotiana benthamiana leaves via transformation by Agrobacterium GV3101 using electropartion and infiltration [Asai 2013]
Names used in Solanum tuberosum: RBOH [Kobayashi 2007, Asai 2013]; Respiratory Burst Oxidase Homolog [Kobayashi 2007, Asai 2013]; NADPH oxidase [Asai 2013]

Protein in Sclerotinia sclerotiorum: studied in [Kim 2011]
Natural substrates and products in Sclerotinia sclerotiorum: the activated Nox enzyme complex generates superoxide from oxygen by utilizing NADPH as an electron donor, thereby leading to the formation of other species of reactive oxygen [Kim 2011]; NADPH + H+ + O2 -> NADP+ + H2O2 [Kim 2011]
Cofactors in Sclerotinia sclerotiorum: NADPH [Kim 2011]
Activators (+) in Sclerotinia sclerotiorum: Rac (for the activation of Nox enzymes, cytosolic regulatory components (Rac, p67phox, p47phox, and p40phox) are recruited into the integral membrane protein flavocytochrome b558, consisting of the catalytic subunits gp91phox and p22phox) [Kim 2011]
Function in Sclerotinia sclerotiorum: malfunction (DelTASsnox1 strains have reduced reactive oxygen species levels, are unable to develop sclerotia, and unexpectedly correlate with significantly reduced oxalate production. Inactivation of the Nox2 gene results in limited sclerotial development, but the organism remains fully pathogenic) [Kim 2011]; for the activation of Nox enzymes, cytosolic regulatory components (Rac, p67phox, p47phox, and p40phox) are recruited into the integral membrane protein flavocytochrome b558, consisting of the catalytic subunits gp91phox and p22phox [Kim 2011]; physiological function (fungal NADPH oxidases are required for pathogenic development and are consistent with the importance of reactive oxygen species regulation in the successful pathogenesis of Sclerotinia sclerotiorum. Central role for SsNox1 in both virulence and pathogenic (sclerotial) development) [Kim 2011]
Expression in Sclerotinia sclerotiorum: up-regulated (transcript levels of Ssnox1 increase during fungal interaction with plant tissue) [Kim 2011]
Localisation in Sclerotinia sclerotiorum: membrane [Kim 2011]
Source tissue in Sclerotinia sclerotiorum: sclerotium (transcript levels of Nox1 increase in planta and during sclerotial development, transcript levels of Ssnox1 also increase during fungal interaction with plant tissue) [Kim 2011]
Variants in Sclerotinia sclerotiorum: silencing of genes Ssnox1 and Ssnox2 by siRNA using two silencing vectors (pSNOX1 and pSNOX2) carrying the hygromycin B resistance gene as the selectable marker, defect in sclerotial development of Nox silenced strains, phenotype overview [Kim 2011]
pH optimum in Sclerotinia sclerotiorum: 7.5 (assay at) [Kim 2011]
Cloning in Sclerotinia sclerotiorum: genes Ssnox1 and Ssnox2, semiquantitative RT-PCR expression analysis, recombinant expression o f Nox1 and Nox2 in wild-type Sclerotinia sclerotiorum by protoplast transformation [Kim 2011]
Names used in Sclerotinia sclerotiorum: NOX1 [Kim 2011]; Nox2 [Kim 2011]

Protein in Caenorhabditis elegans: bli-3 (O61213) (high sequence similarities to mammalian proteins) [De Deken 2000, Dupuy 1999]; studied in [van der Hoeven 2015]
Natural substrates and products in Caenorhabditis elegans: NAD(P)H + H+ + O2 -> NAD(P)+ + H2O2 [De Deken 2000, Dupuy 1999]; NADH + H+ + O2 -> NAD+ + H2O2 [van der Hoeven 2015]; NADPH + H+ + O2 -> NADP+ + H2O2 [van der Hoeven 2015]
Cofactors in Caenorhabditis elegans: NADH [van der Hoeven 2015]; NADPH [van der Hoeven 2015]
Function in Caenorhabditis elegans: malfunction (a lesion in BLI-3's NADPH oxidase domain increases sensitivity to pathogen and diminishes lifespan) [van der Hoeven 2015]; physiological function (the enzyme BLI-3 has roles in both cuticle development and in protection against infection with Enterococcus faecalis) [van der Hoeven 2015]
Source tissue in Caenorhabditis elegans: hypodermis [van der Hoeven 2015]; intestine [van der Hoeven 2015]; pharynx [van der Hoeven 2015]
Names used in Caenorhabditis elegans: BLI-3 (the dual oxidase enzyme has a NADPH oxidase domain) [van der Hoeven 2015]; NADPH oxidase [van der Hoeven 2015]

Protein in Portunus trituberculatus: A0A145P6Q3 [Li 2016]
Natural substrates and products in Portunus trituberculatus: NADPH + H+ + O2 -> NAD(P)+ + H2O2 [Li 2016]
Function in Portunus trituberculatus: metabolism (the enzyme plays an important role in host defense system by catalyzing the production of superoxide anions) [Li 2016]
Expression in Portunus trituberculatus: down-regulated (in Portunus trituberculatus challenged with the Hematodinium parasite, transcripts in hemocytes are ignificantly enhanced from 3 h to 24 h (P < 0.05), then recovered to the normal level and reduced significantly from 96 h to 192 h) [Li 2016]; up-regulated (in Portunus trituberculatus challenged with the Hematodinium parasite, transcripts in hemocytes are significantly enhanced from 3 h to 24 h (P < 0.05), then recovered to the normal level and reduced significantly from 96 h to 192 h) [Li 2016]
Source tissue in Portunus trituberculatus: brain (expressed highly in hemocytes, followed by comparable expression in hepatopancreas and moderate expression in brain, eyestalk and intestine, but with relatively low expressions in gill, heart and muscle) [Li 2016]; eyestalk (expressed highly in hemocytes, followed by comparable expression in hepatopancreas and moderate expression in brain, eyestalk and intestine, but with relatively low expressions in gill, heart and muscle) [Li 2016]; gill (expressed highly in hemocytes, followed by comparable expression in hepatopancreas and moderate expression in brain, eyestalk and intestine, but with relatively low expressions in gill, heart and muscle) [Li 2016]; heart (expressed highly in hemocytes, followed by comparable expression in hepatopancreas and moderate expression in brain, eyestalk and intestine, but with relatively low expressions in gill, heart and muscle) [Li 2016]; hemocyte (expressed highly in hemocytes, followed by comparable expression in hepatopancreas and moderate expression in brain, eyestalk and intestine, but with relatively low expressions in gill, heart and muscle) [Li 2016]; hepatopancreas (expressed highly in hemocytes, followed by comparable expression in hepatopancreas and moderate expression in brain, eyestalk and intestine, but with relatively low expressions in gill, heart and muscle) [Li 2016]; intestine (expressed highly in hemocytes, followed by comparable expression in hepatopancreas and moderate expression in brain, eyestalk and intestine, but with relatively low expressions in gill, heart and muscle) [Li 2016]; muscle (expressed highly in hemocytes, followed by comparable expression in hepatopancreas and moderate expression in brain, eyestalk and intestine, but with relatively low expressions in gill, heart and muscle) [Li 2016]
Names used in Portunus trituberculatus: NOX [Li 2016]

Protein in Cylindrospermum stagnale: Cylst_1289 (K9WT99) [Magnani 2017]
Natural substrates and products in Cylindrospermum stagnale: NADPH + H+ + O2 -> NADP+ + H2O2 [Magnani 2017]
Cofactors in Cylindrospermum stagnale: FAD [Magnani 2017]; heme [Magnani 2017]; NADPH [Magnani 2017]
Crystal structure in Cylindrospermum stagnale: sitting drop vapor diffusion method, using 160 mM Ca-acetate, 80 mM Na-Cacodylate pH 6.5, 12.16% (w/v) PEG 8000, 20% (v/v) glycerol [Magnani 2017]
Cloning in Cylindrospermum stagnale: expressed in Escherichia coli BL21-RP plus cells [Magnani 2017]
Purification in Cylindrospermum stagnale: Strep column chromatography, MonoQ column chromatography, and Superdex 75 gel filtration [Magnani 2017]
Names used in Cylindrospermum stagnale: NADPH oxidase [Magnani 2017]; NOX5 [Magnani 2017]

Protein in Zea mays: studied in [Nestler 2014]
Natural substrates and products in Zea mays: NADPH + H+ + O2 -> NADP+ + H2O2 [Nestler 2014]
Cofactors in Zea mays: NADPH [Nestler 2014]
Function in Zea mays: physiological function (the enzyme functions in root hair initiation and elongation) [Nestler 2014]
Source tissue in Zea mays: hairy root [Nestler 2014]; root (epidermis of the elongation and differentiation zone of primary roots) [Nestler 2014]
Names used in Zea mays: NADPH oxidase [Nestler 2014]; rth5 [Nestler 2014]; rth5 (gene name, roothairless5) [Nestler 2014]

Protein in Mesembryanthemum crystallinum: studied in [Libik-Konieczny 2015]
Natural substrates and products in Mesembryanthemum crystallinum: NADPH + H+ + O2 -> NADP+ + H2O2 [Libik-Konieczny 2015]
Cofactors in Mesembryanthemum crystallinum: NADPH [Libik-Konieczny 2015]
Inhibitors (-) in Mesembryanthemum crystallinum: diphenylene iodonium [Libik-Konieczny 2015]
Function in Mesembryanthemum crystallinum: physiological function (NADPH oxidase is responsible for H2O2 level regulation in vascular cylinder cells) [Libik-Konieczny 2015]
Source tissue in Mesembryanthemum crystallinum: hypocotyl [Libik-Konieczny 2015]; root vascular cylinder [Libik-Konieczny 2015]
Names used in Mesembryanthemum crystallinum: NADPH oxidase [Libik-Konieczny 2015]; NOX [Libik-Konieczny 2015]

Protein in Helicobacter pylori: studied in [Olekhnovich 2009]
Substrates and products in Helicobacter pylori: NADPH + H+ + O2 -> NADP+ + H2O2 [Olekhnovich 2009]
Inhibitors (-) in Helicobacter pylori: metronidazole has no measurable inhibitory effect on the NADPH oxidase activity of RdxA [Olekhnovich 2009]
kcat in Helicobacter pylori: 2.8 s-1 for NADPH (at 25°C, pH not specified in the publication) [Olekhnovich 2009]
Function in Helicobacter pylori: physiological function (NAD(P)H oxidase activity promotes cellular hypoxia (nonspecific reduction of metronidazole)) [Olekhnovich 2009]
Cloning in Helicobacter pylori: expressed in Escherichia coli BL21CodonPlus(DE3)-RIL cells [Olekhnovich 2009]
Purification in Helicobacter pylori: Ni-NTA column chromatography [Olekhnovich 2009]
Names used in Helicobacter pylori: RdxA (the RdxA nitroreductase possesses NAD(P)H oxidase and metronidazole reductase activities) [Olekhnovich 2009]

Protein in Trichoderma harzianum: nox1 (F4ZCJ9) (gene nox1) [Montero-Barrientos 2011]
Natural substrates and products in Trichoderma harzianum: NADPH + H+ + O2 -> NADP+ + H2O2 [Montero-Barrientos 2011]
Cofactors in Trichoderma harzianum: FAD (Nox1 protein reveals the presence of six transmembrane domains and one FAD/NADPH binding cytosolic domain) [Montero-Barrientos 2011]; NADPH (Nox1 protein reveals the presence of six transmembrane domains and one FAD/NADPH binding cytosolic domain) [Montero-Barrientos 2011]
Function in Trichoderma harzianum: physiological function (Nox1 relates production of reactive oxygen species to specific biocontrol activity against Pythium ultimum, but not Botrytis cinerea or Rhizoctonia solani) [Montero-Barrientos 2011]
Source tissue in Trichoderma harzianum: mycelium [Montero-Barrientos 2011]
Cloning in Trichoderma harzianum: gene nox1, DNA and amino acid sequence determination and analysis, quantitative real-time PCR expression analysis, recombinant expression in wild-type Trichoderma harzianum leading to increased levels of Nox1, which is accompanied by an increase in reactive oxgen species production during their direct confrontation with Pythium ultimum. The transformants display an increased hydrolytic pattern [Montero-Barrientos 2011]
Names used in Trichoderma harzianum: NOX1 [Montero-Barrientos 2011]

Protein in Malus domestica: cultivar Golden Delicious [Zhang 2014]
Natural substrates and products in Malus domestica: NADPH + H+ + O2 -> NADP+ + H2O2 [Zhang 2014]
Cofactors in Malus domestica: NADPH [Zhang 2014]
Expression in Malus domestica: down-regulated (during sunlight exposure, UV attenuation significantly loweres plasma membrane NADPH oxidase activity) [Zhang 2014]
Localisation in Malus domestica: plasma membrane [Zhang 2014]
Source tissue in Malus domestica: exocarp [Zhang 2014]; fruit [Zhang 2014]
Names used in Malus domestica: NADPH oxidase [Zhang 2014]

Protein in Corynebacterium glutamicum: studied in [Matsushita 2001]
Substrates and products in Corynebacterium glutamicum: NADPH + H+ + O2 -> ? (the protein shows NADH-ubiquinone-1 oxidoreductase activity (EC 1.6.5.3), NADPH oxidase (EC 1.6.3.1) and NADPH-ubiquinone-1 oxidoreductase (EC 1.6.5.2) activities) [Matsushita 2001]
Cofactors in Corynebacterium glutamicum: NADPH [Matsushita 2001]
Localisation in Corynebacterium glutamicum: membrane [Matsushita 2001]
Subunits in Corynebacterium glutamicum: x * 55000, SDS-PAGE [Matsushita 2001]
Molecular weight in Corynebacterium glutamicum: 55000 Da (x * 55000, SDS-PAGE) [Matsushita 2001]
Temperature optimum in Corynebacterium glutamicum: 25 °C (assay at) [Matsushita 2001]

Protein in Cavia porcellus: studied in [Umeki 1994b, Mizrahi 2005]
Natural substrates and products in Cavia porcellus: NADPH + O2 -> NADP+ + O2- [Umeki 1994b]
Cofactors in Cavia porcellus: FAD [Umeki 1994b]; NADPH [Mizrahi 2005]
Activators (+) in Cavia porcellus: Rac guanine nucleotide exchange factors (activate in conjunction with ATP and nucleoside diphosphate kinase) [Mizrahi 2005]
Localisation in Cavia porcellus: membrane [Umeki 1994b]
Source tissue in Cavia porcellus: peritoneal macrophage [Mizrahi 2005]

Protein in Triticum turgidum subsp. durum: studied in [Hao 2006]
Natural substrates and products in Triticum turgidum subsp. durum: plasma membrane NADPH oxidase participates in the Ni-induced production of reactive oxygen species, and Ca2+ may be involved in the oxidative stress induced by nickel in wheat roots [Hao 2006]
Metals and ions in Triticum turgidum subsp. durum: Ca2+ (pretreatments of wheat seedlings with Ca2+ channel blockers inhibits Ni-induced increase in plasma membrane NADPH oxidase activity) [Hao 2006]; Ni2+ (treatment of root with Ni2+ results in significant increase in level of membrane lipid peroxidation, content of H2O2, the production rate of superoxide radicals and the activity of the PM NADPH oxidase. Effects of Ni2+ are inhibitied by treratment with enzyme inhibitors diphenylene idonium, imidazole and pyridine) [Hao 2006]
Localisation in Triticum turgidum subsp. durum: plasma membrane [Hao 2006]
Source tissue in Triticum turgidum subsp. durum: root [Hao 2006]; seedling [Hao 2006]

Protein in Cyprinus carpio: gp91phox (A7BI57), p22phox (A7BI58), p47phox (A7BI59), p67phox (A7BI60) (gp91phox (A7BI57): subunit gp91phox; p22phox (A7BI58): subunit p22phox; p47phox (A7BI59): subunit p47phox; p67phox (A7BI60): subunit p67phox) [Mayumi 2008]
Source tissue in Cyprinus carpio: head kidney (high expression) [Mayumi 2008]; kidney (high expression) [Mayumi 2008]; leukocyte (high expression) [Mayumi 2008]; phagocyte [Mayumi 2008]; spleen (high expression) [Mayumi 2008]
Cloning in Cyprinus carpio: enzyme subunits gp91phox, p22phox, p47phox, p67phox, and p40phox. Cloning and comparison of sequence and expression with several fish and mammals [Mayumi 2008]

Protein in Aedes aegypti: studied in [Gandara 2017]
Natural substrates and products in Aedes aegypti: NADPH + H+ + O2 -> NADP+ + H2O2 [Gandara 2017]
Cofactors in Aedes aegypti: FAD [Gandara 2017]; NADPH [Gandara 2017]
Localisation in Aedes aegypti: membrane [Gandara 2017]
Names used in Aedes aegypti: NADPH oxidase 4 [Gandara 2017]; NOX4-art [Gandara 2017]

Protein in Komagataella pastoris: studied in [Souabni 2017]
Natural substrates and products in Komagataella pastoris: NADPH + H+ + O2 -> NADP+ + H2O2 [Souabni 2017]
Cofactors in Komagataella pastoris: NADPH [Souabni 2017]
Localisation in Komagataella pastoris: endoplasmic reticulum [Souabni 2017]; plasma membrane [Souabni 2017]
Names used in Komagataella pastoris: NADPH-oxidase [Souabni 2017]

Protein in Fructilactobacillus sanfranciscensis: studied in [Lountos 2006]
Cofactors in Fructilactobacillus sanfranciscensis: ADP (bound to NAD(P)H-binding domain) [Lountos 2006]; FAD [Lountos 2006]
Subunits in Fructilactobacillus sanfranciscensis: dimer (crystallization data) [Lountos 2006]
Crystal structure in Fructilactobacillus sanfranciscensis: enzyme crystallizes as dimer, with each monomer consisting of a FAD-binding domain, a NAD(P)H -binding domain and a dimerization domain. Redox-active C42 is in sulfenic acid state Cys-SOH and shows two conformations, either hydrogen bonded to H10 or hydrogen bonded to FAD O2 atom. The NAD(P)H-binding domains each contain ATP as ligand, being not inhibitory to the enzyme [Lountos 2006]

Protein in Nicotiana tabacum: studied in [Potocky 2007]
Metals and ions in Nicotiana tabacum: Ca2+ (presence of Ca2+ increases the activity of NAD(P)H oxidase) [Potocky 2007]
Inhibitors (-) in Nicotiana tabacum: diphenylene iodinium chloride (inhibition of enzyme, resulting in inhibitied growth and reactive oxygen species formation in tobacco pollen tube cultures) [Potocky 2007]
Variants in Nicotiana tabacum: transfection of tobacco pollen tubes with NAD(P)H oxidase-specific antisense oligodeoxynucleotides results in decreased amount of enzyme mRNA, lower enzyme activity, and tube growth inhibition [Potocky 2007]
Cloning in Nicotiana tabacum: cloning of a fragment of pollen specific tobacco NAD(P)H oxidase closely related to that of Arabidopsis thaliana [Potocky 2007]

Protein in Triticum aestivum: studied in [Yang 2007]
Activators (+) in Triticum aestivum: NaCl (salt stress results in activiation of plasma membrane NAD(P)H oxidase. NaCl-induced increase in total Ca2+ is partially abolished by the addition of NAD(P)H oxidase inhibitor diphenyleneiodinium) [Yang 2007]
Inhibitors (-) in Triticum aestivum: diphenylene iodinium (NaCl-induced increase in total Ca2+ in plasma membrane vesicles is partially abolished by the addition of diphenyleneiodinium) [Yang 2007]
Source tissue in Triticum aestivum: root [Yang 2007]

Protein in Oryza sativa: studied in [Wong 2007b]
Metals and ions in Oryza sativa: Ca2+ (Ca2+ may regulate the interaction between cytosolic regulator subunit Rac and the N-terminal extension of the catalytic subunit in a dynamic manner) [Wong 2007b]
Variants in Oryza sativa: transient co-expression of rice cytosolic regulator subunit Rac and the catalytic subunit Rboh enhances production of reactive oxygen species in Nicotiana benthamiana [Wong 2007b]
Subunits in Oryza sativa: interaction between cytosolic regulator subunit Rac and the N-terminal extension of the catalytic subunit is ubiquoitous and requires a substantial part of the N-terminus including the two EF-hand motifs. Interaction may be mediated by Ca2+ in a dynamic manner [Wong 2007b]

Protein in Nicotiana benthamiana: studied in [Asai 2008]
Source tissue in Nicotiana benthamiana: leaf (infection by the pathogen Phytophthora infestans results in a radical burst mediated by mitogen-activated protein kinase cascades MEK2-SIPK/NTF4 and MEK1-NTF6. Silencing of the NAD(P)H oxidase Respiratory Burst Oxidase Homolog B, RBOHB eliminates generation of reactive oxygen speicies. INF1 elicitin, produced by the pathogen, regulates reactive oxygen species generation through mitogen-activiated protein kinase cascades) [Asai 2008]
Application in Nicotiana benthamiana: agriculture (infection by the pathogen Phytophthora infestans results in a radical burst mediated by mitogen-activated protein kinase cascades MEK2-SIPK/NTF4 and MEK1-NTF6. Silencing of the NAD(P)H oxidase Respiratory Burst Oxidase Homolog B, RBOHB eliminates generation of reactive oxygen speicies. INF1 elicitin, produced by the pathogen, regulates reactive oxygen species generation through mitogen-activiated protein kinase cascades) [Asai 2008]
Names used in Nicotiana benthamiana: RBOHB [Asai 2008]

Protein in Lactococcus lactis: studied in [Lountos 2006]
Cofactors in Lactococcus lactis: FAD [Lountos 2006]
Crystal structure in Lactococcus lactis: homology modeling of structure using the crystal structure of Lactobacillus sanfranciscensis. In contrast to Lactobacillus sanfranciscensis, the Lactococcus lactis enzyme does not bind ADP, being consistent with its specificity for NADH [Lountos 2006]

Protein in Ciona intestinalis: Duox, dual specificity enzyme NADPH oxidase/peroxidase [Hiruta 2006]
Natural substrates and products in Ciona intestinalis: enzyme provides hydrogen peroxide for iodine metabolism in the thyroid [Hiruta 2006]
Source tissue in Ciona intestinalis: endostyle (predominant expression in the dorsal part of zone VII of the endostyle) [Hiruta 2006]

Protein in Thermus thermophilus: studied in [Hritz 2006]
Reaction and mechanism in Thermus thermophilus: NAD(P)H + H+ + O2 = NAD(P)+ + H2O2 (in stable conformation, the active site adopts a closed conformation not allowing the substrate to bind. In presence of urea, an open conformation of the active site with 0.9 nm distance between the indole ring of W47 and the isoalloxazine ring of FMN412 is favored) [Hritz 2006]
Activators (+) in Thermus thermophilus: Urea (increase of activity by 250% in presence of 1 M urea with no apparent perturbation in enzyme structure. Presence of urea prohibits the closing of the active site thus allowing the substrate to bind) [Hritz 2006]

Protein in Didelphis sp.: studied in [Whaley-Connell 2007]
Activators (+) in Didelphis sp.: bovine serum albumin (time-dependent increases in NAD(P)H oxidase activity with bovine serum albumin stimulation that is inhibited in a concentration-dependent manner with the HMG-CoA reductase inhibitor rosuvastatin, or with Rac1 inhibitor NSC23766. Following albumin stimulation, Rac1 translocates to plasma membrane for NAD(P)H oxidase activation) [Whaley-Connell 2007]
Source tissue in Didelphis sp.: kidney (proximal tubule cell) [Whaley-Connell 2007]

Protein in Neurospora crassa: studied in [Cano-Dominguez 2008]
Natural substrates and products in Neurospora crassa: isoform NOX-1 is required for sexual and asexual development, and normal hyphal growth, while isoform NOX-2 is specifically involved in sexual spore function. Regulatory subunit NOR-1 is required for NOX-1 and NOX-2 functions at different developmental stages [Cano-Dominguez 2008]
Variants in Neurospora crassa: isoform NOX-1 elimination by gene replacement results in complete female sterility, decreased asexual development, and reduction of hyphal growth. The lack of isoform NOX-2 does not affect any of these processes but leads instead to the production of sexual spores that fail to germinate, even in the presence of exogenous oxidants. The elimination of NOR-1, an ortholog of the mammalian Nox2 regulatory subunit gp67phox, also causes female sterility, the production of unviable sexual spores, and a decrease in asexual development and hyphal growth [Cano-Dominguez 2008]

References:
[Matsushita 2001] Matsushita, K.; Otofuji, A.; Iwahashi, M.; Toyama, H.; Adachi, O. NADH dehydrogenase of Corynebacterium glutamicum. Purification of an NADH dehydrogenase II homolog able to oxidize NADPH (2001), FEMS Microbiol. Lett., 204, 271-276.
[Umeki 1994b] Umeki, S. Mechanisms for the activation/electron transfer of neutrophil NADPH-oxidase complex and molecular pathology of chronic granulomatous disease (1994), Ann. Hematol., 68, 267-277.
[De Deken 2000] De Deken, X.; Wang, D.; Many, M.C.; Costagliola, S.; Libert, F.; Vassart, G.; Dumont, J.E.; Miot, F. Cloning of two human thyroid cDNAs encoding new members of the NADPH oxidase family (2000), J. Biol. Chem., 275, 23227-23233.
[Dupuy 1999] Dupuy, C.; Ohayon, R.; Valent, A.; Noel-Hudson, M.S.; Deme, D.; Virion, A. Purification of a novel flavoprotein involved in the thyroid NADPH oxidase. Cloning of the porcine and human cDNAs (1999), J. Biol. Chem., 274, 37265-37269.
[Mizrahi 2005] Mizrahi, A.; Molshanski-Mor, S.; Weinbaum, C.; Zheng, Y.; Hirshberg, M.; Pick, E. Activation of the phagocyte NADPH oxidase by Rac guanine nucleotide exchange factors in conjunction with ATP and nucleoside diphosphate kinase (2005), J. Biol. Chem., 280, 3802-3811.
[Lountos 2006] Lountos, G.T.; Jiang, R.; Wellborn, W.B.; Thaler, T.L.; Bommarius, A.S.; Orville, A.M. The crystal structure of NAD(P)H oxidase from Lactobacillus sanfranciscensis: insights into the conversion of O2 into two water molecules by the flavoenzyme (2006), Biochemistry, 45, 9648-9659.
[Hiruta 2006] Hiruta, J.; Mazet, F.; Ogasawara, M. Restricted expression of NADPH oxidase/peroxidase gene (Duox) in zone VII of the ascidian endostyle (2006), Cell Tissue Res., 326, 835-841.
[Hao 2006] Hao, F.; Wang, X.; Chen, J. Involvement of plasma-membrane NADPH oxidase in nickel-induced oxidative stress in roots of wheat seedlings (2006), Plant Sci., 170, 151-158.
[Hritz 2006] Hritz, J.; Zoldak, G.; Sedlak, E. Cofactor assisted gating mechanism in the active site of NADH oxidase from Thermus thermophilus (2006), Proteins, 64, 465-476.
[Whaley-Connell 2007] Whaley-Connell, A.T.; Morris, E.M.; Rehmer, N.; Yaghoubian, J.C.; Wei, Y.; Hayden, M.R.; Habibi, J.; Stump, C.S.; Sowers, J.R. Albumin activation of NAD(P)H oxidase activity is mediated via Rac1 in proximal tubule cells (2007), Am. J. Nephrol., 27, 15-23.
[Cano-Dominguez 2008] Cano-Dominguez, N.; Alvarez-Delfin, K.; Hansberg, W.; Aguirre, J. NADPH oxidases NOX-1 and NOX-2 require the regulatory subunit NOR-1 to control cell differentiation and growth in Neurospora crassa (2008), Eukaryot. Cell, 7, 1352-1361.
[Yang 2007] Yang, Y.; Xu, S.; An, L.; Chen, N. NADPH oxidase-dependent hydrogen peroxide production, induced by salinity stress, may be involved in the regulation of total calcium in roots of wheat (2007), J. Plant Physiol., 164, 1429-1435.
[Mayumi 2008] Mayumi, M.; Takeda, Y.; Hoshiko, M.; Serada, K.; Murata, M.; Moritomo, T.; Takizawa, F.; Kobayashi, I.; Araki, K.; Nakanishi, T.; Sumimoto, H. Characterization of teleost phagocyte NADPH oxidase: molecular cloning and expression analysis of carp (Cyprinus carpio) phagocyte NADPH oxidase (2008), Mol. Immunol., 45, 1720-1731.
[Potocky 2007] Potocky, M.; Jones, M.A.; Bezvoda, R.; Smirnoff, N.; Zarsky, V. Reactive oxygen species produced by NADPH oxidase are involved in pollen tube growth (2007), New Phytol., 174, 742-751.
[Kobayashi 2007] Kobayashi, M.; Ohura, I.; Kawakita, K.; Yokota, N.; Fujiwara, M.; Shimamoto, K.; Doke, N.; Yoshioka, H. Calcium-dependent protein kinases regulate the production of reactive oxygen species by potato NADPH oxidase (2007), Plant Cell, 19, 1065-1080.
[Wong 2007b] Wong, H.L.; Pinontoan, R.; Hayashi, K.; Tabata, R.; Yaeno, T.; Hasegawa, K.; Kojima, C.; Yoshioka, H.; Iba, K.; Kawasaki, T.; Shimamoto, K. Regulation of rice NADPH oxidase by binding of Rac GTPase to its N-terminal extension (2007), Plant Cell, 19, 4022-4034.
[Asai 2008] Asai, S.; Ohta, K.; Yoshioka, H. MAPK signaling regulates nitric oxide and NADPH oxidase-dependent oxidative bursts in Nicotiana benthamiana (2008), Plant Cell, 20, 1390-1406.
[Kumar 2007] Kumar, G.N.; Iyer, S.; Knowles, N.R. Strboh A homologue of NADPH oxidase regulates wound-induced oxidative burst and facilitates wound-healing in potato tubers (2007), Planta, 227, 25-36.
[Olekhnovich 2009] Olekhnovich, I.N.; Goodwin, A.; Hoffman, P.S. Characterization of the NAD(P)H oxidase and metronidazole reductase activities of the RdxA nitroreductase of Helicobacter pylori (2009), FEBS J., 276, 3354-3364.
[Montero-Barrientos 2011] Montero-Barrientos, M.; Hermosa, R.; Cardoza, R.E.; Gutierrez, S.; Monte, E. Functional analysis of the Trichoderma harzianum nox1 gene, encoding an NADPH oxidase, relates production of reactive oxygen species to specific biocontrol activity against Pythium ultimum (2011), Appl. Environ. Microbiol., 77, 3009-3016.
[Kim 2011] Kim, H.J.; Chen, C.; Kabbage, M.; Dickman, M.B. Identification and characterization of Sclerotinia sclerotiorum NADPH oxidases (2011), Appl. Environ. Microbiol., 77, 7721-7729.
[Asai 2013] Asai, S.; Ichikawa, T.; Nomura, H.; Kobayashi, M.; Kamiyoshihara, Y.; Mori, H.; Kadota, Y.; Zipfel, C.; Jones, J.D.; Yoshioka, H. The variable domain of a plant calcium-dependent protein kinase (CDPK) confers subcellular localization and substrate recognition for NADPH oxidase (2013), J. Biol. Chem., 288, 14332-14340.
[Souabni 2017] Souabni, H.; Wien, F.; Bizouarn, T.; Houee-Levin, C.; Refregiers, M.; Baciou, L. The physicochemical properties of membranes correlate with the NADPH oxidase activity (2017), Biochim. Biophys. Acta, 1861, 3520-3530 .
[Gandara 2017] Gandara, A.C.; Torres, A.; Bahia, A.C.; Oliveira, P.L.; Schama, R. Evolutionary origin and function of NOX4-art, an arthropod specific NADPH oxidase (2017), BMC Evol. Biol., 17, 92 .
[Nestler 2014] Nestler, J.; Liu, S.; Wen, T.J.; Paschold, A.; Marcon, C.; Tang, H.M.; Li, D.; Li, L.; Meeley, R.B.; Sakai, H.; Bruce, W.; Schnable, P.S.; Hochholdinger, F. Roothairless5, which functions in maize (Zea mays L.) root hair initiation and elongation encodes a monocot-specific NADPH oxidase (2014), Plant J., 79, 729-740 .
[Zhang 2014] Zhang, J.; Chen, C.; Zhang, D.; Li, H.; Li, P.; Ma, F. Reactive oxygen species produced via plasma membrane NADPH oxidase regulate anthocyanin synthesis in apple peel (2014), Planta, 240, 1023-1035 .
[van der Hoeven 2015] van der Hoeven, R.; Cruz, M.R.; Chavez, V.; Garsin, D.A. Localization of the dual oxidase BLI-3 and characterization of its NADPH oxidase domain during infection of Caenorhabditis elegans (2015), PLoS ONE, 10, e0124091 .
[Magnani 2017] Magnani, F.; Nenci, S.; Millana Fananas, E.; Ceccon, M.; Romero, E.; Fraaije, M.W.; Mattevi, A. Crystal structures and atomic model of NADPH oxidase (2017), Proc. Natl. Acad. Sci. USA, 114, 6764-6769 .
[Libik-Konieczny 2015] Libik-Konieczny, M.; Kozieradzka-Kiszkurno, M.; Desel, C.; Michalec-Warzecha, ?.; Miszalski, Z.; Konieczny, R. The localization of NADPH oxidase and reactive oxygen species in in vitro-cultured Mesembryanthemum crystallinum L. hypocotyls discloses their differing roles in rhizogenesis (2015), Protoplasma, 252, 477-487 .
[Li 2016] Li, M.; Wang, J.; Song, S.; Li, C. Molecular characterization of a novel nitric oxide synthase gene from Portunus trituberculatus and the roles of NO/O2(-)- generating and antioxidant systems in host immune responses to Hematodinium (2016), Fish Shellfish Immunol., 52, 263-277 .